Ribonucleosides (cpd28110) in ModelSEED biochemistry

formula C5H9O4R, charge 0; SMILES *[C@@H]1O[C@H](CO)[C@@H](O)[C@H]1O

Synonyms: nucleoside

MetaCyc Ribonucleosides

Formed in:
- H2O + 3-Prime-Ribonucleoside-Monophosphates <=> Phosphate + Ribonucleosides (rxn17761, EC 3.1.3.6)
- H2O + Ribonucleoside-Monophosphates <=> Phosphate + Ribonucleosides (rxn18968, EC 3.1.3.5)
- H2O + 2-Prime-Ribonucleoside-Monophosphates <=> Phosphate + Ribonucleosides (rxn47769)
- H2O + 3-Phosphomonucleotides <=> Phosphate + Ribonucleosides (rxn48425)